MNXR113823: malonyl-CoA:(S)-1-pyrroline-5-carboxylate malonyltransferase (cyclizing)

Reaction: (S)-1-pyrroline-5-carboxylate + malonyl-CoA + H(+) + H2O = CO2 + CoA + (2S,5S)-5-carboxymethylproline
Mass and charge balanced.
Compounds:
- (S)-1-pyrroline-5-carboxylate (MNXM1105060; chebi:17388), C5H6NO2, charge -1, SMILES O=C([O-])[C@@H]1CCC=N1
- malonyl-CoA (MNXM1106093; chebi:57384), C24H33N7O19P3S, charge -5, SMILES CC(C)(COP(=O)([O-])OP(=O)([O-])OC[C@H]1O[C@@H](N2C=NC3=C2N=CN=C3N)[C@H](O)[C@@H]1OP(=O)([O-])[O-])[C@@H](O)C(=O)NCCC(=O)NCCSC(=O)CC(=O)[O-]
- H(+) (MNXM1; mnx:PROTON), H, charge 1, SMILES [H+]
- H2O (WATER; mnx:WATER), H2O, charge 0, SMILES [H]O[H]
- CO2 (MNXM13; chebi:16526), CO2, charge 0, SMILES O=C=O
- CoA (MNXM727276; chebi:57287), C21H32N7O16P3S, charge -4, SMILES CC(C)(COP(=O)([O-])OP(=O)([O-])OC[C@H]1O[C@@H](N2C=NC3=C2N=CN=C3N)[C@H](O)[C@@H]1OP(=O)([O-])[O-])[C@@H](O)C(=O)NCCC(=O)NCCS
- (2S,5S)-5-carboxymethylproline (MNXM9430; chebi:73962), C7H10NO4, charge -1, SMILES O=C([O-])C[C@@H]1CC[C@@H](C(=O)[O-])[NH2+]1
EC numbers: 2.3.1.226 (carboxymethylproline synthase)

The same reaction in each source database:
- KEGG R10485 (malonyl-CoA:(S)-1-pyrroline-5-carboxylate malonyltransferase (cyclizing)): Malonyl-CoA + (S)-1-Pyrroline-5-carboxylate + H2O <=> CoA + (2S,5S)-trans-Carboxymethylproline + CO2
- MetaCyc RXN-8947: H+ + (S)-1-pyrroline-5-carboxylate + malonyl-CoA + H2O => (2S,5S)-5-carboxymethyl proline + coenzyme A + CO2
- Rhea 36663: (S)-1-pyrroline-5-carboxylate + malonyl-CoA + H2O + H(+) = (2S,5S)-5-carboxymethylproline + CO2 + CoA
- SABIO-RK 7117: H2O + Malonyl-CoA + (S)-1-Pyrroline-5-carboxylate = Coenzyme A + CO2 + (2S,5S)-5-Carboxymethylproline
- ModelSEED rxn25258 (RXN-8947.c; malonyl-CoA:(S)-1-pyrroline-5-carboxylate malonyltransferase (cyclizing)): H2O + H+ + Malonyl-CoA + 1-Pyrroline-5-carboxylate = CoA + CO2 + (2S,5S)-trans-Carboxymethylproline
